Vmn1r233 (MGI:MGI:2159639)
Organism: Mus musculus
Type: Gene Ontology causal activity model

Annotated activities:
- Vmn1r233 acts causally upstream of or within response to pheromone [PMID 11802169]
- Vmn1r233 has pheromone binding [PMID 11802169]
- Vmn1r233 has pheromone receptor activity [PMID 11802169]
Other statements:
- Vmn1r233 (located in plasma membrane) [PMID 11802169]